L-glutamate degradation IV

Organisms with evidence: Glycine max, Arabidopsis thaliana, Arabidopsis thaliana
Source: PlantCyc 17.0

Identifier: PWY-4321
Pathway class: L-glutamate Degradation
Expected taxonomic range: Viridiplantae
References: PMID 12228455, 15003233, 15604684, 12859897, 12740438, 10517851, 12882961, 13044808

Summary:
4-aminobutanoate (GABA) is the major inhibitory neurotransmitter in the mammalian brain. Recent findings suggest that GABA has a role as a signal molecule in plants as well [PMID 15003233]. In both animals and plants GABA is produced by the cytosolic enzyme glutamate decarboxylase. GABA is degraded to succinate by the enzymes γ-aminobutyrate transaminase and succinic semialdehyde dehydrogenase. The transamination of (GABA) with 2-oxoglutarate to form succinate semialdehyde was first discovered in mammalian brain [PMID 13044808]. The action of these three enzymes combined defines a short pathway known as the GABA shunt, since it channels glutamate into the the TCA cycle I (prokaryotic) bypassing two steps of that cycle. This eukaryotic pathway starts at the cytosol, where GABA is formed from glutamate. GABA then enters the mytochondrion, where the other two enzymes operate [PMID 15003233]. An alternative route of converting succinic semialdehyde is via the cytosolic enzyme γ-hydroxybutyrate dehydrogenase. The role of the alternative product 4-hydroxybutyrate in plants is unclear. While mammals only have 2-oxoglutarate-dependent GABA-transaminase (see GABA shunt), both 2-oxoglutarate-dependent and pyruvate-dependent GABA-transaminase activities have been detected in crude plant extracts. The physiological roles and significance of this pathway include: 1) Assimilates carbons from glutamate to succinate which then enters the TCA cycle and thus functions as part of the mechanism plants use to maintain the carbon-nitrogen balance; 2) Protects plants from oxidative stress by providing the mitochondrial respiratory chain with NADH and succinate, generated in the succinic semialdehyde dehydrogenase reaction; 3) Glutamate decarboxylase (GAD) is activated by acidic pH, and that the reaction catalyzed by GAD removes protons suggesting the pathway may also regulate the cytosolic pH balance; 4) The intermediate metabolite γ-aminobutyrate (GABA) is speculated to function as a nitrogen storage form, a deterrent of plant pathogen, an osmo-regulator, and a plant signal molecule involved in pollen tube growth. For a comprehensive review see [PMID 15003233].

Reactions in order:
1. L-glutamate + H+ => 4-aminobutanoate + CO2 (EC 4.1.1.15; GLUTDECARBOX-RXN)
   enzyme: glutamate decarboxylase [Arabidopsis thaliana], encoded by AT5G17330; evidence: PMID 9700069, 15604684. Note: Two functional isoforms of glutamate decarboxylase (GAD) have been characterized in Arabidopsis. The expression of GAD1 is root-specific, whereas the expression of GAD2 was detected in roots, leaves, flowers and inflorescent stems.
   enzyme: glutamate decarboxylase [Arabidopsis thaliana], encoded by AT1G65960; evidence: PMID 9700069. Note: Two functional isoforms of glutamate decarboxylase (GAD) have been characterized in Arabidopsis. The expression of GAD1 is root-specific, whereas the expression of GAD2 was detected in roots, leaves, flowers and inflorescent stems.
   enzyme: glutamate decarboxylase [Solanum lycopersicum], encoded by GAD; evidence: PMID 7766895. Note: A cDNA clone was isolated from Solanum lycopersicum. The cDNA encoded a protein with 80% homology with Petunia Glutamate decarboxylase. By mutant analysis it was shown that this transcript accumulated at the stage of fruit ripening and continued for about 14 days. The parent plant accumulated the transcript only during the stage when the fruit turns color and rapidly declines there afterwards. Expression studies showed that it was not expressed in other tissues like leaves, stem and roots. This enzyme catalyzes the conversion of L-glutamate to 4-aminobutanoate.
2. 4-aminobutanoate + 2-oxoglutarate <=> succinate semialdehyde + L-glutamate (EC 2.6.1.19; GABATRANSAM-RXN)
   no enzyme is linked to this step in the database
3. H+ + NADPH + succinate semialdehyde => NADP+ + 4-hydroxybutanoate (EC 1.1.1; RXN-11002)
   enzyme: γ-hydroxybutyrate dehydrogenase [Arabidopsis thaliana], encoded by AtGHBDH; evidence: PMID 12882961. Note: The protein sequence contains a NADP-binding domain. The product of the enzyme, GHB, accumulates in Arabidopsis plants to high level under oxygen deficiency. Whilst the enzyme is not regulated at the transcriptional level, suggests the activity is either regulated by the supply of succinate semialdehyde, or the redox balance.
4. 4-aminobutanoate + pyruvate <=> succinate semialdehyde + L-alanine (EC 2.6.1.96; RXN-6902)
   enzyme: gamma aminobutyrate transaminase [Solanum lycopersicum], encoded by GABA-TP1; evidence: PMID 18713763. Note: A cDNA clone was isolated from Solanum lycopersicum fruits. The cDNA was recombinantly expressed in E.coli and found to share identity with GABA -TP, there are three isoforms of this gene. This GABA-TP1 is one of the isoforms. This enzyme catalyzes the conversion of 4-aminobutanoate to succinate semialdehyde.
   enzyme: 4-aminobutyrate:pyruvate transaminase [Arabidopsis thaliana], encoded by POP2 (AT3G22200); evidence: PMID 12859897. Note: Note: The information concerning this enzyme described below was determined using recombinant POP2 from Arabidopsis thaliana and using mutants from Arabidopsis thaliana and Arabidopsis thaliana. However, the sequence of the POP2 protein from Arabidopsis thaliana is almost exactly identical to the AT3G22200.1 protein sequence from Arabidopsis thaliana therefore it seems likely the the proteins will behave in the same manner. The cDNA encoding γ-aminobutyrate (GABA) transaminase was identified and partially characterized in Arabidopsis thaliana. The enzyme catalyzes the transamination of γ-aminobutyrate (GABA) to form succinic semialdehyde using pyruvate (and NOT α-ketoglutarate) as amino acid acceptor and this molecular function was confirmed by recombinant expression of the enzyme in E. coli. It could be demonstrated that the enzyme is also involved in pollen growth and guidance by regulating the GABA in vivo.
   enzyme: γ-aminobutyrate transaminase [Arabidopsis thaliana], encoded by POP2 (AT3G22200-LER); evidence: PMID 19264755. Note: Gamma-aminobutyrate transaminase (GABA-T) catalyzes the breakdown of 4-aminobutyrate (GABA) to succinate semialdehyde. The Arabidopsis thaliana γ-aminobutyrate transaminase, encoded by POP2, has a mitochondrial targeting signal and a pyridoxal-5-phosphate binding site. The recombinant protein was expressed in E.coli and found to use pyruvate but not 2-oxoglutarate as the amino group acceptor. A POP2 mutant accumulates GABA [PMID 12859897]. Further work with a purified recombinant enzyme showed that the enzyme can also utilize glyoxylate as the amino group acceptor. The POP2 transcript was present throughout the plant, but its expression was highest in roots and increased as a function of leaf development.
   enzyme: gamma aminobutyrate transaminase [Solanum lycopersicum], encoded by GABA-TP2; evidence: PMID 18713763. Note: A cDNA clone was isolated from Solanum lycopersicum fruits. The cDNA encoded an enzyme that shares homology with GABA -TP. In Solanum lycopersicum there are three isoforms of this enzyme. GABA -TP2 is one of the isoforms. This enzyme catalyzes the conversion of 4-aminobutanoate to succinate semialdehyde.
   follows step 1
5. succinate semialdehyde + H2O + NAD+ => succinate + NADH + 2 H+ (EC 1.2.1.24; SUCCINATE-SEMIALDEHYDE-DEHYDROGENASE-RXN)
   enzyme: succinic semialdehyde dehydrogenase [Arabidopsis thaliana], encoded by AT1G79440
   enzyme: succinate semialdehyde dehydrogenase [Solanum lycopersicum], encoded by SSR1; evidence: PMID 18713763. Note: A cDNA clone was isolated from fresh leaves of Solanum lycopersicum. The cDNA was recombinantly expresed in E.coli. The expressed protein shares identity with succinic semialdehyde reductase. The enzyme catalyzes the conversion of succinate semialdehyde to succinate using NAD+.
   follows step 2

Genes (9): AT5G17330, AT1G65960, GAD, AtGHBDH, GABA-TP1, POP2, GABA-TP2, AT1G79440, SSR1
